P4htm: innate immunity interactions
Curated in InnateDB. Organism: Mus musculus.

Complex of 291 interactors (physical association; G3bp1 rna, Mug1 rna, Sepsecs rna, Kif24 rna, Rtn3 rna, Tmem210 rna, Bpifb5 rna, Bcas1 rna, Mamld1 rna, 4933411K16Rik rna, Mfge8 rna, Tead3 rna, Cope rna, P4htm rna, Dnttip1 rna, Rab11fip2 rna, Dnajc10 rna, Src rna, Fbxo28 rna, Fstl4 rna, Mrpl15 rna, Zc3h10 rna, Mob3b rna, Mt4 rna, Bdkrb1 rna, Hmox1 rna, 6030452D12Rik rna, Ubr3 rna, Ikbke rna, Ctnna1 rna, Dcaf7 rna, Kndc1 rna, Camk1g rna, Dcaf5 rna, Hira rna, Ranbp2 rna, Kpnb1 rna, Mink1 rna, BC025446 rna, 1700019G17Rik rna, Ddx17 rna, Taar9 rna, Pgf rna, Mapk8ip2 rna, Rps2 rna, Slc25a4 rna, Chid1 rna, Slc25a1 rna, Pycrl rna, Tmprss3 rna, Gm6460 rna, Draxin rna, Tnxb rna, Fus rna, Rangap1 rna, Stk17b rna, Gtpbp6 rna, Fgfr4 rna, Miox rna, 2310061C15Rik rna, Tnrc6c rna, Nlrc5 rna, Epn1 rna, Dlst rna, Neu1 rna, Asb13 rna, Rere rna, Luc7l2 rna, Srsf1 rna, Ccnc rna, Ebf4 rna, Chd4 rna, Mknk2 rna, Hadh rna, Scarf2 rna, 2310036O22Rik rna, Acsf2 rna, Cxcr4 rna, Ddi2 rna, Mtch2 rna, Zfp692 rna, Ifngr2 rna, March6 rna, Rundc3a rna, Snhg3 rna, Kpna2 rna, Sox15 rna, BC005537 rna, Hdac10 rna, Pcsk7 rna, Npm3 rna, Pfkl rna, Gabarap rna, Serpina10 rna, Ddx51 rna, Sdk2 rna, Csnk1g2 rna, Pi4ka rna, Rnf115 rna, Sumo3 rna, Gnpat rna, Masp2 rna, Tbrg4 rna, Vamp2 rna, Sdf2l1 rna, Alg9 rna, Cth rna, Parvg rna, Tssk5 rna, Sh3rf1 rna, Zranb2 rna, Sec24c rna, Recql5 rna, Psmd6 rna, Parl rna, Rsl24d1 rna, Rnf5 rna, Mdn1 rna, Rab4b rna, Rexo1 rna, Thumpd3 rna, Atp13a2 rna, Pou2af1 rna, Timm23 rna, Chd3 rna, Tmbim6 rna, Ifrd2 rna, Srsf5 rna, Gnas rna, Smg5 rna, Hnrnpab rna, Mal rna, Pex19 rna, Srpr rna, Rnf4 rna, Olfr1163 rna, Traf2 rna, Bap1 rna, Aspa rna, Shisa5 rna, Acaca rna, Ddx50 rna, Olfr684 rna, Rbx1 rna, Coq6 rna, Dtnb rna, Eif4g1 rna, Morc2a rna, Opn5 rna, Anapc2 rna, Lrrc33 rna, Rabggtb rna, Pdia6 rna, Tcf3 rna, Glt8d1 rna, Wdr61 rna, Inhbb rna, Adnp2 rna, Ilf3 rna, Ubp1 rna, Ranbp3 rna, R3hdm1 rna, Mcm7 rna, Xrn2 rna, Hiat1 rna, Mcm4 rna, Pa2g4 rna, P2rx4 rna, Dand5 rna, Slc29a1 rna, Elovl1 rna, Ccna2 rna, Rbm38 rna, Dtymk rna, Appbp2 rna, ORF61 rna, Mef2d rna, Mkrn1 rna, Tkt rna, Ddx49 rna, Dgkz rna, Amy1 rna, Nat10 rna, Ankzf1 rna, Cabin1 rna, Ptp4a2 rna, Lactb2 rna, Pml rna, Imp3 rna, Polr2d rna, Bst2 rna, Emd rna, 2010204K13Rik rna, D4Wsu53e rna, Lrrc71 rna, Rcl1 rna, Arhgap23 rna, Ahcy rna, Bhlhe40 rna, Cyb5r1 rna, Bag3 rna, Ivns1abp rna, Lphn1 rna, Ak2 rna, Spcs3 rna, Tug1 rna, Nedd8 rna, B4galt1 rna, Pitpnm2 rna, 2410001C21Rik rna, Actc1 rna, Rasal1 rna, Rnf123 rna, TDPOZ1 rna, 1300001I01Rik rna, Xrcc6bp1 rna, Rer1 rna, Cyb5b rna, Pcnp rna, Stmn1 rna, Nup62 rna, Gna11 rna, Ncapd2 rna, Dpp7 rna, Vipas39 rna, Arfgap1 rna, Cd72 rna, Mll2 rna, Klhdc2 rna, Mll3 rna, Rmnd1 rna, 2810008D09Rik rna, Wdr77 rna, Slc35c2 rna, Tlk2 rna, Pdcd6 rna, Irf3 rna, Rgl2 rna, Rrnad1 rna, Clk1 rna, BC005624 rna, Zcchc17 rna, Fermt3 rna, Dync1li1 rna, Ing4 rna, Ace rna, Mettl22 rna, Tef rna, Dnaja3 rna, Pafah1b3 rna, Pdcd11 rna, Atp2a1 rna, Sall1 rna, Ctsa rna, Atg4d rna, Rbm6 rna, Slc25a12 rna, Psmb7 rna, Dctn2 rna, Ino80 rna, Chtop rna, Fbxl3 rna, Bmi1 rna, Csnk1d rna, Arl1 rna, Clcn4-2 rna, Tuba3a rna, Oxct1 rna, Trim25 rna, Tbc1d23 rna, Pnp rna, Mbtd1 rna, Trim11 rna, Akt3 rna, Kif1c rna, Prpsap1 rna, Smap2 rna, Larp1 rna, Olfr456 rna, Supt4h1 rna, Spata2 rna, Uhrf1bp1l rna, Sae1 rna). rna immunoprecipitation, B cell, spleen, PMID 23553835